Chorismate biosynthesis in Xanthomonas oryzae pv. oryzae (strain PXO99A)

Class: Metabolic intermediate biosynthesis

Sub-pathway: chorismate from D-erythrose 4-phosphate and phosphoenolpyruvate
Step 2 of 7: 3-dehydroquinate synthase, gene aroB (PXO_02181), UniProt B2SKP5, EC 4.2.3.4
  7-phospho-2-dehydro-3-deoxy-D-arabino-heptonate = 3-dehydroquinate + phosphate [RHEA:21968]
  Cofactors: Co(2+), Zn(2+), NAD(+)
  Location: Cytoplasm
  Evidence for the pathway: by sequence model
Step 3 of 7: 3-dehydroquinate dehydratase, gene aroQ (PXO_03007), UniProt B2SR68, EC 4.2.1.10
  3-dehydroquinate = 3-dehydroshikimate + H2O [RHEA:21096]
  Function: Catalyzes a trans-dehydration via an enolate intermediate.
  Evidence for the pathway: by sequence model
Step 5 of 7: Shikimate kinase, gene aroK (PXO_02182), UniProt B2SK35, EC 2.7.1.71
  shikimate + ATP = 3-phosphoshikimate + ADP + H(+) [RHEA:13121]
  Cofactors: Mg(2+)
  Location: Cytoplasm
  Evidence for the pathway: by sequence model
Step 6 of 7: 3-phosphoshikimate 1-carboxyvinyltransferase, gene aroA (PXO_00715), UniProt B2SJJ3, EC 2.5.1.19
  3-phosphoshikimate + phosphoenolpyruvate => 5-O-(1-carboxyvinyl)-3-phosphoshikimate + phosphate [RHEA:21256]
  Location: Cytoplasm
  Function: Catalyzes the transfer of the enolpyruvyl moiety of phosphoenolpyruvate (PEP) to the 5-hydroxyl of shikimate-3-phosphate (S3P) to produce enolpyruvyl shikimate-3-phosphate and inorganic phosphate.
  Evidence for the pathway: by sequence model
Step 7 of 7: Chorismate synthase, gene aroC (PXO_01260), UniProt B2SVP7, EC 4.2.3.5
  5-O-(1-carboxyvinyl)-3-phosphoshikimate = chorismate + phosphate [RHEA:21020]
  Cofactors: FMNH2
  Evidence for the pathway: by sequence model
